Organism: Pseudomonas aeruginosa PAO1
Location: Cytoplasmic Membrane
General function: transmembrane transport, transport
Specific function: transporter activity

Protein: probable major facilitator superfamily (MFS) transporter probable MFS transporter (PA2114)